Organism: Homo sapiens
Source: UniProt keyword, keyword

Members (22):
1. 2, BANK1, C4A, C4B, CR2, CTLA4, DNASE1, DNASE1L3, FCGR2B, IRF5, ITGAM, LTK, PTPN22, RASGRP1, SSB, STAT4, TLR5, TLR7, TNFSF4, TREX1, XRCC5, XRCC6

Category: Systemic lupus erythematosus